Organism: Mus musculus
Source: miRTarBase
Content: experimentally tested microRNA to target interactions; genes are those of the organism named

Weak evidence from HITS-CLIP, PMID 21258322 (61):
- 4930579G24Rik (RIKEN cDNA 4930579G24 gene)
- A830018L16Rik (RIKEN cDNA A830018L16 gene)
- Abcd2 (ATP-binding cassette, sub-family D member 2)
- Adarb1 (adenosine deaminase, RNA-specific, B1)
- B4galt6 (UDP-Gal:betaGlcNAc beta 1,4-galactosyltransferase, polypeptide 6)
- Bri3bp (Bri3 binding protein)
- Camk4 (calcium/calmodulin-dependent protein kinase IV)
- Chek2 (checkpoint kinase 2)
- Chrnb4 (cholinergic receptor, nicotinic, beta polypeptide 4)
- Clmn (calmin)
- Cxcl11 (chemokine (C-X-C motif) ligand 11)
- Diaph2 (diaphanous related formin 2)
- Dkc1 (dyskeratosis congenita 1, dyskerin)
- Emc8 (ER membrane protein complex subunit 8)
- Ercc4 (excision repair cross-complementing rodent repair deficiency, complementation group 4)
- F2r (coagulation factor II thrombin receptor)
- Gabpb2 (GA repeat binding protein, beta 2)
- Gemin8 (gem nuclear organelle associated protein 8)
- Gga2 (golgi associated, gamma adaptin ear containing, ARF binding protein 2)
- Glrx2 (glutaredoxin 2)
- Gnal (guanine nucleotide binding protein, alpha stimulating, olfactory type)
- Haus2 (HAUS augmin-like complex, subunit 2)
- Hecw1 (HECT, C2 and WW domain containing E3 ubiquitin protein ligase 1)
- Hltf (helicase-like transcription factor)
- Hpgds (hematopoietic prostaglandin D synthase)
- Hyal1 (hyaluronoglucosaminidase 1)
- Kif5b (kinesin family member 5B)
- Kremen2 (kringle containing transmembrane protein 2)
- Mc1r (melanocortin 1 receptor)
- Med16 (mediator complex subunit 16)
- Mpp7 (membrane protein, palmitoylated 7 (MAGUK p55 subfamily member 7))
- Myo1e (myosin IE)
- Nav1 (neuron navigator 1)
- Ndufaf7 (NADH:ubiquinone oxidoreductase complex assembly factor 7)
- Pdzd2 (PDZ domain containing 2)
- Pik3c2a (phosphatidylinositol-4-phosphate 3-kinase catalytic subunit type 2 alpha)
- Pkd2 (polycystin 2, transient receptor potential cation channel)
- Pla2g2d (phospholipase A2, group IID)
- Ptpn7 (protein tyrosine phosphatase, non-receptor type 7)
- Pwwp2a (PWWP domain containing 2A)
- Qng1 (Q-nucleotide N-glycosylase 1)
- Rhag (Rh associated glycoprotein)
- Rhbdl2 (rhomboid like 2)
- Rpl7l1 (ribosomal protein L7-like 1)
- Rprd1a (regulation of nuclear pre-mRNA domain containing 1A)
- Samd8 (sterile alpha motif domain containing 8)
- Stxbp4 (syntaxin binding protein 4)
- Syt11 (synaptotagmin XI)
- Tbc1d24 (TBC1 domain family, member 24)
- Tcea1 (transcription elongation factor A (SII) 1)
- Tet1 (tet methylcytosine dioxygenase 1)
- Tmlhe (trimethyllysine hydroxylase, epsilon)
- Tmod1 (tropomodulin 1)
- Tns4 (tensin 4)
- Tprkb (Tp53rk binding protein)
- Ubxn2a (UBX domain protein 2A)
- Ubxn8 (UBX domain protein 8)
- Usp45 (ubiquitin specific petidase 45)
- Ybey (ybeY metallopeptidase)
- Zfp316 (zinc finger protein 316)
- Zfp933 (zinc finger protein 933)

Weak evidence from HITS-CLIP, PMID 23142080 (8):
- Abcg1 (ATP binding cassette subfamily G member 1)
- Cmtm3 (CKLF-like MARVEL transmembrane domain containing 3)
- Edaradd (EDAR associated via death domain)
- Fndc7 (fibronectin type III domain containing 7)
- Irgc (immunity related GTPase cinema)
- S1pr3 (sphingosine-1-phosphate receptor 3)
- Slc4a4 (solute carrier family 4 (anion exchanger), member 4)
- Tead4 (TEA domain family member 4)

Weak evidence from HITS-CLIP, PMID 23597149 (1):
- Rcbtb1 (regulator of chromosome condensation (RCC1) and BTB (POZ) domain containing protein 1)

Weak evidence from HITS-CLIP, PMID 25083871 (4):
Slf2, Asb3, Qpct, Ank

microRNA: mmu-miR-1971
